# Naftidrofuryl
KEGG drug group DG00290

## Members
D08244  Naftidrofuryl (INN)
D05107  Nafronyl oxalate (USAN)

## Comment
ATC code: C04AX21
